Camkmt (MGI:MGI:1920832)
GO-CAM causal activity model. Organism: Mus musculus.

Annotated activities:
- Camkmt has calmodulin-lysine N-methyltransferase activity [mutant phenotype: PMID 26247364]
- Camkmt acts causally upstream of or within peptidyl-lysine methylation [mutant phenotype: PMID 26247364]
- Camkmt acts causally upstream of or within mitochondrion organization (occurs in skeletal muscle tissue) [mutant phenotype: PMID 26247364]